Organism: Homo sapiens
Type: enzyme
EC: 2.7.11.1
Location: Cytoplasm; perinuclear region; Golgi apparatus; Cell junction; trans-Golgi network; focal adhesion (Probable)
General function: Involved in heat shock protein binding
Specific function: Associates with cyclin G and CDK5. Seems to act as an auxilin homolog that is involved in the uncoating of clathrin- coated vesicles by Hsc70 in non-neuronal cells. Expression oscillates slightly during the cell cycle, peaking at G1
Domains: Pkinase (PF00069), PTEN_C2 (PF10409), DnaJ (PF00226)

## Associated metabolites
Adenosine triphosphate; ADP

## Gene Ontology
Function: heat shock protein binding; protein serine/threonine kinase activity; protein kinase activity; protein binding; atp binding; adenyl ribonucleotide binding; adenyl nucleotide binding; nucleoside binding; binding; catalytic activity; purine nucleoside binding; kinase activity; transferase activity, transferring phosphorus-containing groups; transferase activity
Process: protein amino acid phosphorylation; phosphorylation; phosphate metabolic process; phosphorus metabolic process; metabolic process; cellular metabolic process

## References
PMID 15489334, PMID 18669648, PMID 19690332, PMID 18691976, PMID 19369195, PMID 17344846, PMID 9299234, PMID 10625686

Protein: Cyclin-G-associated kinase (gene GAK, UniProt O14976, HMDBP09468, locus 4p16)